Pathway figure: Schematic illustration of the autophagy process in macrophages and recent advances in targeting autophagy for atherosclerotic treatments
Paper: The roles of macrophage autophagy in atherosclerosis. Bo-zong Shao, et al. Acta Pharmacol Sin. 2016 Feb;37(2):150-156. PMC4753375, Figure 1
Automatic matches of the figure's words to Homo sapiens gene names (unchecked): MTOR, PRKAB2, PRKAB1, PRKAG3, PRKAA2, PRKAG2, PRKAG1, PRKAA1

Caption: Schematic illustration of the autophagy process in macrophages and recent advances in targeting autophagy for atherosclerotic treatments. Under conditions including nutrient insufficiency, hunger or increased ROS, cup-shaped phagophores with bilayer lipid membranes are formed that are composed of various types of Atgs. Spherical double-membrane autophagosomes subsequently form. On integration with lysosomes, autophagosomes turn into autolysosomes, which function in degradation. Two major signaling pathways regulate this process: an inductive pathway that involves Class-III PI3K-Beclin1 signaling and an inhibitory pathway that involves Class I PI3K-mTOR signaling. Several autophagy inducers are effective at positively intervening in autophagy. Of these, everolimus, resveratrol and berberine inhibit the autophagy suppressor mTOR, and berberine also activates AMPK. The overexpression of β-arrestin-1 and the activation of CB2R are thought to increase the expression of Beclin1 and LC3, contributing to the initiation of autophagy.
